L-tryptophan biosynthesis in Helicobacter acinonychis (strain Sheeba)

Class: Amino-acid biosynthesis

Sub-pathway: L-tryptophan from chorismate
Step 2 of 5: Anthranilate phosphoribosyltransferase, gene trpD (Hac_0016), UniProt Q17ZP2, EC 2.4.2.18
  N-(5-phospho-beta-D-ribosyl)anthranilate + diphosphate = 5-phospho-alpha-D-ribose 1-diphosphate + anthranilate [RHEA:11768]
  Cofactors: Mg(2+)
  Function: Catalyzes the transfer of the phosphoribosyl group of 5-phosphorylribose-1-pyrophosphate (PRPP) to anthranilate to yield N-(5'-phosphoribosyl)-anthranilate (PRA).
  Evidence for the pathway: by sequence model
